Operon: ycgL
Organism: Escherichia coli K-12 MG1655
Source: RegulonDB 14.5
Location: 1227681-1228007, forward strand
Promoter sequences: the transcription start is the capital letter

Genes in order:
1. ycgL (b1179): PF05166 family protein YcgL

Transcription units:
- ycgL, from promoter ycgLp, start -72 from ycgL, sequence ttcctgcgttcggtaaaatcacgttgcggcatttttgccggggggattacttataaagggGgcatggactcaacaaaccgt. Weak evidence.
